Biosynthetic pathway for PD1n-3 DPA
The Novel Lipid Mediator PD1n-3 DPA: An Overview of the Structural Elucidation, Synthesis, Biosynthesis and Bioactions. Trond Vidar Hansen, et al. Prostaglandins Other Lipid Mediat. ;133:103-110. PMC5720935, F3

Biosynthetic pathway for PD1n-3 DPA. For details on the individual enzymatic steps in the biosynthesis of oxygenated PUFAs, the readers should consult reference [] and [].
